Halcinonide
Homo sapiens, Comparative Toxicogenomics Database, MeSH D006206

Interactions in context:
- Halcinonide inhibits the reaction [SLC22A2 protein results in increased uptake of 4-(4-dimethylaminostyryl)-1-methylpyridinium] (PMID 21599003)
